Relations of Homo sapiens UGT1A1 in Recon X, through Pathway Commons
These relations were computed from reaction records, so a cited paper may support only one of the underlying steps.

UGT1A1 catalyses a step that follows the step catalysed by CYP26B1 [PMID 8295481, 10823918, 12091498]; EPHX1 [PMID 10933884]; EPHX2 [PMID 10933884]; GSTM1 [PMID 1503811, 9677409, 9806904, 10702251]; KL [PMID 10191290, 10690708, 11087858, 11818531]; SLC16A2 [PMID 7263841, 7981683, 8405382, 12871948]; SLC35D1 [PMID 1339448, 1634050, 1634606, 2229315, 2627761, 3082969 and 24 more]; SLCO1A2 [PMID 7263841, 8405382, 9007731, 9334206, 11442279, 12507753 and 2 more]; SLCO1B1 [PMID 7263841, 8405382, 9007731, 9334206, 11442279, 12507753 and 2 more]; SLCO1C1 [PMID 7263841, 8405382, 9007731, 9334206, 12507753]; SLCO4A1 [PMID 7263841, 8405382, 9007731, 9334206, 12507753]; STS [PMID 2765556, 3988241, 7263841, 8333863, 8767510, 11861502]; UGDH [PMID 1339448, 2229315, 2627761, 3090812, 3988241, 7263841 and 18 more].
UGT1A1 catalyses a step that precedes the step catalysed by CMPK1 [PMID 1339448, 2229315, 2627761, 3090812, 3988241, 7263841 and 13 more]; KL [PMID 10191290, 10690708, 11087858, 11818531]; NME1 [PMID 1339448, 2229315, 2627761, 3090812, 3988241, 7263841 and 11 more]; NME2 [PMID 1339448, 2229315, 2627761, 3090812, 3988241, 7263841 and 11 more]; NME3 [PMID 1339448, 2229315, 2627761, 3090812, 3988241, 7263841 and 11 more]; NME6 [PMID 1339448, 2229315, 2627761, 3090812, 3988241, 7263841 and 11 more]; RRM1 [PMID 1339448, 2229315, 2627761, 3090812, 3988241, 7263841 and 12 more]; RRM2 [PMID 1339448, 2229315, 2627761, 3090812, 3988241, 7263841 and 12 more]; SI [PMID 1339448, 2229315, 2627761, 3090812, 3988241, 7263841 and 12 more].
UGT1A1 controls consumption of 3,3',5-triiodo-L-thyronine [PMID 7263841, 8405382]; 3,3'-diiodo-L-thyronine [PMID 7263841]; 3,5-Diiodothyronine [PMID 3988241, 7263841, 8333863]; 9-cis-retinoate [PMID 8295481]; L-thyroxine [PMID 7263841, 8405382]; N-hydroxy-MeIQx [PMID 10537291]; UDP-alpha-D-glucuronate(3-) [PMID 1339448, 1634050, 1634606, 2229315, 2627761, 3082969 and 27 more]; isotretinoin [PMID 10702251].
UGT1A1 controls production of 1-O-all-trans-retinoyl-beta-glucuronic acid [PMID 10702251]; 10-Hydroxy-octadec-12Z-enoate-9-beta-D-glucuronide [PMID 10933884]; 12-Hydroxy-13-O-D-glucuronoside-octadec-9Z-enoate [PMID 10933884]; 12-O-D-Glucuronoside-13-hydroxyoctadec-9Z-enoate [PMID 10933884]; 4-Oxo-9-cis-retinoyl-beta-glucuronide [PMID 8295481]; 9-Hydroxy-10-O-D-glucuronoside-12Z-octadecenoate [PMID 10933884]; 9-cis-retinoyl-beta-D-glucuronide [PMID 8295481]; UDP(3-) [PMID 1339448, 2229315, 2627761, 3090812, 3988241, 7263841 and 15 more]; rac-4-Hydroxy-4-O-(beta-D-glucuronide)-all-trans-retinyl acetate [PMID 10702251]; rac-5,6-Epoxy-retinoyl-beta-D-glucuronide [PMID 10702251].